3-heptaprenyl-4-hydroxybenzoate (cpd25872) in ModelSEED biochemistry

formula C42H61O3, charge -1, mass 614.0; SMILES CC(C)=CCC/C(C)=C/CC/C(C)=C/CC/C(C)=C/CC/C(C)=C/CC/C(C)=C/CC/C(C)=C/Cc1cc(C(=O)[O-])ccc1O; InChIKey PEMFGDIFKKXFRG-PYHSYOTJSA-M

Synonyms: 3-[(2E,6E,10E,14E,18E,22E)-3,7,11,15,19,23,27-heptamethyloctacosa-2,6,10,14,18,22,26-heptaen-1-yl]-4-hydroxybenzoate; 4-hydroxy-3-all-trans-heptaprenylbenzoate; 4-hydroxy-3-heptaprenylbenzoate

MetaCyc CPD-9852; ChEBI 84496

Formed in:
- 4-Hydroxybenzoate + all-trans-Heptaprenyl diphosphate => PPi + 3-heptaprenyl-4-hydroxybenzoate (rxn21733, EC 2.5.1.39)
Consumed in:
- H+ + 3-heptaprenyl-4-hydroxybenzoate => CO2 + 2-heptaprenylphenol (rxn25457, EC 4.1.1.-)
- NADPH + O2 + H+ + 3-heptaprenyl-4-hydroxybenzoate => H2O + NADP + 3,4-dihydroxy-5-all-trans-heptaprenylbenzoate (rxn25482, EC 1.14.13.-)